# Paeoniflorigenone
KEGG compound C17453

Properties
* Formula: C17H18O6
* Exact mass: 318.1103
* Mol weight: 318.32

Cross-references
* PubChem: 163311801
* ChEBI: 132788
* KNApSAcK: C00010954
